Organism: Halobacterium salinarum (strain ATCC 29341 / DSM 671 / R1)

Member: 2-succinyl-5-enolpyruvyl-6-hydroxy-3-cyclohexene-1-carboxylate synthase, gene menD (OE_2563R), UniProt B0R4U1, EC 2.2.1.9
  isochorismate + 2-oxoglutarate + H(+) = 5-enolpyruvoyl-6-hydroxy-2-succinyl-cyclohex-3-ene-1-carboxylate + CO2 [RHEA:25593]
  Cofactors: Mg(2+), Mn(2+), thiamine diphosphate
  Function: Catalyzes the thiamine diphosphate-dependent decarboxylation of 2-oxoglutarate and the subsequent addition of the resulting succinic semialdehyde-thiamine pyrophosphate anion to isochorismate to yield 2-succinyl-5-enolpyruvyl-6-hydroxy-3-cyclohexene-1-carboxylate (SEPHCHC).
  Evidence for the pathway: by sequence model

Pathway: menaquinone biosynthesis (quinol/quinone metabolism) in Halobacterium salinarum (strain ATCC 29341 / DSM 671 / R1).
